NCOA2: innate immunity interactions
Curated in InnateDB. Organism: Homo sapiens.

- NCOA2 physically associates with KLRC3 promoter (physical association; KLRC3 DNA). chromatin immunoprecipitation assay, epithelial cell, osteosarcoma cell line, PMID 19744542
- VDR physically associates with NCOA2 (physical association). pull down, PMID 12089346